2 reactions in ModelSEED biochemistry, ordered through shared intermediates.

1. rxn01675 | dTTP:alpha-D-glucose-1-phosphate thymidylyltransferase | H+ + Glucose-1-phosphate + TTP <=> PPi + dTDPglucose | EC 2.7.7.24; dG'0 0.2 +/- 0.0 kcal/mol (openTECR)
2. rxn01997 | dTDPglucose 4,6-hydro-lyase | dTDPglucose => H2O + dTDP-4-oxo-6-deoxy-D-glucose | EC 4.2.1.46; dG'0 -9.4 +/- 0.8 kcal/mol (eQuilibrator)

Name of this MetaCyc pathway: dTDP-L-rhamnose biosynthesis
Classes: Lipopolysaccharide Biosynthesis; dTDP-sugar Biosynthesis; Macrolide Antibiotic Biosynthesis; Cell Wall Biosynthesis; Sugar Nucleotide Biosynthesis; Sugar Biosynthesis; Cell Structure Biosynthesis; Metabolic Clusters; Carbohydrate Biosynthesis; Antibiotic Biosynthesis; Secondary Metabolite Biosynthesis
Contained in: dTDP-4-O-demethyl-β-L-noviose biosynthesis; dTDP-D-β-fucofuranose biosynthesis; dTDP-N-acetylthomosamine biosynthesis; dTDP-N-acetylviosamine biosynthesis; dTDP-6-deoxy-α-D-allose biosynthesis; dTDP-3-acetamido-α-D-fucose biosynthesis; dTDP-3-acetamido-3,6-dideoxy-α-D-glucose biosynthesis; dTDP-α-D-mycaminose biosynthesis; dTDP-L-daunosamine biosynthesis; dTDP-D-desosamine biosynthesis; dTDP-D-ravidosamine and dTDP-4-acetyl-D-ravidosamine biosynthesis; dTDP-L-olivose biosynthesis